Putrescine degradation in Escherichia coli O157:H7 (strain EC4115 / EHEC)

Class: Amine and polyamine degradation

Sub-pathway: 4-aminobutanal from putrescine (transaminase route)
Step 1 of 1: Putrescine aminotransferase, gene patA (ECH74115_4387), UniProt B5YRB3, EC 2.6.1.82, 2.6.1.29
  an alkane-alpha,omega-diamine + 2-oxoglutarate => an omega-aminoaldehyde + L-glutamate [RHEA:18217]
  putrescine + 2-oxoglutarate => 1-pyrroline + L-glutamate + H2O [RHEA:12268]
  cadaverine + 2-oxoglutarate => 5-aminopentanal + L-glutamate [RHEA:61624]
  Cofactors: pyridoxal 5'-phosphate
  Evidence for the pathway: by sequence model

Sub-pathway: 4-aminobutanoate from 4-aminobutanal
Step 1 of 1: Gamma-aminobutyraldehyde dehydrogenase, gene patD (ECH74115_2050), UniProt B5Z0W0, EC 1.2.1.19, 1.2.1.-
  4-aminobutanal + NAD(+) + H2O => 4-aminobutanoate + NADH + 2 H(+) [RHEA:19105]
  5-aminopentanal + NAD(+) + H2O => 5-aminopentanoate + NADH + 2 H(+) [RHEA:61632]
  Function: Catalyzes the oxidation 4-aminobutanal (gamma-aminobutyraldehyde) to 4-aminobutanoate (gamma-aminobutyrate or GABA). This is the second step in one of two pathways for putrescine degradation, where putrescine is converted into 4-aminobutanoate via 4-aminobutanal. Also functions as a 5-aminopentanal dehydrogenase in a a L-lysine degradation pathway to succinate that proceeds via cadaverine, glutarate and L-2-hydroxyglutarate.
  Evidence for the pathway: by sequence model
